MRAP2 (Homo sapiens): relations recorded in Comparative Toxicogenomics Database
Pathway Commons computed the links between genes from records about chemicals. Many just mean that two genes share a chemical or a treatment in the cited papers.

MRAP2 has its expression controlled by ESR2 [PMID 20404318]; TGFB1 [PMID 30165855].
MRAP2 is affected by 17beta-estradiol [PMID 20404318, 30165855]; 2,2',5,5'-tetrachlorobiphenyl [PMID 36804509]; Aflatoxin B2 alpha [PMID 30157460]; Arsenic [PMID 32525701]; Arsenic Trioxide [PMID 26705709]; BKM120 [PMID 36139627]; N(alpha)-methyl-L-tryptophan [PMID 31054353]; Resveratrol [PMID 23557933]; T-2 toxin [PMID 31863870]; all-trans-retinoic acid [PMID 23724009]; atrazine [PMID 22378314]; benzo[a]pyrene [PMID 27901495]; benzo[e]pyrene [PMID 30157460]; bisphenol A [PMID 31601247]; cadmium atom [PMID 35301059]; carbamazepine [PMID 25979313]; copper(II) sulfate [PMID 19549813]; deoxynivalenol [PMID 31863870]; diazinon [PMID 22964155]; fulvestrant [PMID 31601247]; methapyrilene [PMID 30157460]; methylmercury chloride [PMID 28001369]; nickel atom [PMID 24768652, 25583101]; silicon dioxide [PMID 25895662]; sotorasib [PMID 36139627].
MRAP2 is affected by thimerosal [PMID 27188386]; trametinib [PMID 36139627]; triclosan [PMID 30510588]; tunicamycin [PMID 22378314]; valproic acid [PMID 24935251].